Relations of Homo sapiens CHST13 in Recon X, through Pathway Commons
Pathway Commons derived these pairs by rule from the database's reactions. Any PMIDs belong to those reactions, and may not test the pair.

CHST13 catalyses a step that follows the step catalysed by CHPF [PMID 1147079, 10722746, 10781601, 11056388, 11514575, 11788602 and 8 more]; CHSY1 [PMID 1147079, 10722746, 10781601, 11056388, 11514575, 11788602 and 8 more]; CHSY3 [PMID 1147079, 10722746, 10781601, 11056388, 11514575, 11788602 and 8 more]; CSGALNACT1 [PMID 1147079, 10722746, 10781601, 11056388, 11514575, 11788602 and 8 more]; CSGALNACT2 [PMID 1147079, 10722746, 10781601, 11056388, 11514575, 11788602 and 8 more]; SLC35B2 [PMID 1147079, 8619989, 10722746, 10781601, 11056388, 11139592 and 5 more].
CHST13 catalyses a step that precedes the step catalysed by CHPF [PMID 1147079, 10722746, 10781601, 11056388, 11514575, 12080076 and 6 more]; CHPF2 [PMID 1147079, 10722746, 10781601, 11056388, 11514575, 12080076 and 6 more]; CHST7 [PMID 1147079, 9883891, 10722746, 10781596, 10781601, 10913333 and 5 more]; CHSY1 [PMID 1147079, 10722746, 10781601, 11056388, 11514575, 12080076 and 6 more]; CHSY3 [PMID 1147079, 10722746, 10781601, 11056388, 11514575, 12080076 and 6 more]; UST [PMID 1147079, 10187838, 10722746, 10781601, 11056388, 12080076 and 2 more].
CHST13 controls consumption of 3'-phosphonato-5'-adenylyl sulfate(4-) [PMID 1147079, 10722746, 10781601, 11056388, 11139592, 12080076 and 2 more].
CHST13 controls production of adenosine 3',5'-bismonophosphate(4-) [PMID 1147079, 10722746, 10781601, 11056388, 11139592, 12080076 and 2 more]; chondroitin sulfate E (GalNAc4,6diS-GlcA), precursor 5a [PMID 1147079, 10722746, 10781601, 11056388, 12080076, 12512856 and 1 more].